microRNA: hsa-miR-6808-5p
Species: Homo sapiens
Database: miRTarBase
Content: experimentally tested microRNA to target interactions; genes are those of the organism named

Weak evidence from HITS-CLIP, PMID 19536157 (11):
CFAP77, DLEU1, FZR1, IREB2, KLF13, NLRC5, PKNOX1, PTK2B, RPP14, YWHAZ, ZNF555

Weak evidence from HITS-CLIP, PMID 21572407 (1):
COL13A1

Weak evidence from HITS-CLIP, PMID 22927820 (2):
EIF2AK2, SYT15

Weak evidence from HITS-CLIP, PMID 23313552 (106):
AGTRAP TPM3 GPKOW MYH9 IFNAR2 ARL10 MICOS10 SFT2D2 BPNT1 NUP210 SINHCAF TMCO1 ANKRD40 MOB3A SCARF1 SCNM1 GPRC5A SPINDOC DTD2 QDPR SOAT1 CACNG8 UMPS CCDC120 PER2
SLC36A2 ALG10B PIGR MLEC C3 RNASEH2B EIF3L PARP2 PACS2 PLCXD1 PTBP2 SPAST SLC10A6 ZNF99 KIAA1328 RGS9BP RHOG NEK9 FYTTD1 SIRAL2 AS3MT ERN1 NOTO PDP2 ZSWIM1
ZNF566 SLC60A1 PLA2G4A CENPM TFDP2 POLR1E MSL2 DHODH POPDC1 C5AR2 SHOC2 TMED4 CLCC1 PLEKHG2 PAK1IP1 SLC24A4 CAMLG ZNF695 PSMC4 C6orf141 MICA TCF23 BCL2L15 ZNF562 GSTCD
GABPB1 MSANTD4 ACOT2 OSBPL2 AP1S3 PURB CYCS TANGO2 CPE EIF2S3 CYB561 XPO6 STEEP1 MRPS30 SIKE1 GLUL RNF115 WSB1 ZC3H4 ZBTB8B APOL6 GNS SNRPD3 MRNIP C1orf174
NEK4 TTC21B NDUFS5 NPR1 TSPYL1 CDC73

Weak evidence from HITS-CLIP, PMID 23706177 (10):
ABHD15, AGXT2, CASP8, EVC, PAQR7, PPP1R15B, SLC11A2, SLC15A1, SNRPD1, ZNF638

Weak evidence from HITS-CLIP, PMID 23824327 (115):
ABHD17B, AGBL5, ANGPT4, ANP32E, AQP6, ARSA, ARSK, BLOC1S3, BRIX1, BROX, CARD6, CASP16P, CCDC68, CCDC77, CDK19, CDKAL1, CENPN, CHORDC1, CLPB, CRKL, DCTN6, DNAJC10, ENAH, ERCC6L2, FBXW2,
FBXW8, FOSL2, FUT2, GGCX, GRSF1, HUS1, IPCEF1, IRF2BPL, IRGQ, KLHL23, KLHL26, LINC00598, LIPC, LY6G5B, LZIC, MAK, MANSC1, MBL2, MIDEAS, MPHOSPH8, MPPE1, MRPL49, MRPS16, MUC20, NDRG3,
NDUFA7, NHLRC2, NMUR1, NR2F6, NRXN3, NUP85, OGFRL1, OLFML2A, PATJ, PCDHA6, PDPN, PGAM5, PLCE1, POLR1G, PPEF2, PRRG4, PTRH2, RAB3B, RABAC1, RNF24, RPH3AL, RPL28, RPP38-DT, RRM2, SHOX,
SLC16A4, SLC29A4, SLC30A6, SMAD9, SMTNL2, SNX27, SSR1, STX7, SYNJ2BP, TBC1D19, THAP1, TIAL1, TLN1, TMEM59, TNPO3, TRAF1, TRAPPC2, TRPM7, UBXN2B, UGGT1, UTP15, VEGFB, WHAMM, ZC3H8, ZNF141,
ZNF43, ZNF451, ZNF500, ZNF581, ZNF583, ZNF607, ZNF623, ZNF665, ZNF674, ZNF681, ZNF749, ZNF766, ZNF770, ZNF783, ZNF891

Weak evidence from HITS-CLIP, PMID 24906430 (1):
NOP14

Weak evidence from HITS-CLIP, PMID 27418678 (17):
- NAA20 (N-alpha-acetyltransferase 20, NatB catalytic subunit)
- LPP (LIM domain containing preferred translocation partner in lipoma)
- GABRB1 (gamma-aminobutyric acid type A receptor subunit beta1)
- FXN (frataxin)
- TESPA1 (thymocyte expressed, positive selection associated 1)
- CASTOR2 (cytosolic arginine sensor for mTORC1 subunit 2)
- TVP23C (trans-golgi network vesicle protein 23 homolog C)
- MARVELD2 (MARVEL domain containing 2)
- ZNF708 (zinc finger protein 708)
- CERS4 (ceramide synthase 4)
- STX4 (syntaxin 4)
- PTPN14 (protein tyrosine phosphatase non-receptor type 14)
- DARS1 (aspartyl-tRNA synthetase 1)
- ARSD (arylsulfatase D)
- MATN3 (matrilin 3)
- IFFO2 (intermediate filament family orphan 2)
- SLC25A53 (solute carrier family 25 member 53)

Weak evidence from HITS-CLIP, PMID 28735896 (1):
KCNK5

Weak evidence from PAR-CLIP, PMID 20371350 (6):
CPNE5, G3BP1, PTBP1, SCAMP2, SMC4, SOX11

Weak evidence from PAR-CLIP, PMID 21572407 (20):
AHCYL2, ATXN1, CBY3, EPM2AIP1, GOLIM4, HDGFL2, HEYL, HIF1A, IGF1R, MRE11, MRI1, ORC4, PPM1L, RBM38, SENP5, SLC17A5, SLC2A5, TENT4A, UBXN2A, XIAP

Weak evidence from PAR-CLIP, PMID 22012620 (5):
- TPM4 (tropomyosin 4)
- CDK18 (cyclin dependent kinase 18)
- GPR26 (G protein-coupled receptor 26)
- RAB15 (RAB15, member RAS oncogene family)
- TGFBR2 (transforming growth factor beta receptor 2)

Weak evidence from PAR-CLIP, PMID 22100165 (7):
- ACAP2 (ArfGAP with coiled-coil, ankyrin repeat and PH domains 2)
- SLC35E2A (solute carrier family 35 member E2A (pseudogene))
- MXI1 (MAX interactor 1, dimerization protein)
- B4GALT7 (beta-1,4-galactosyltransferase 7)
- TMEM132E-DT (TMEM132E divergent transcript)
- MFSD8 (major facilitator superfamily domain containing 8)
- GSPT1 (G1 to S phase transition 1)

Weak evidence from PAR-CLIP, PMID 22291592 (20):
AGO1, ATP1B4, BAZ2A, BTRC, EBI3, HOXC8, MAST3, MRPL12, PNMA8B, RBL1, SHROOM2, SLC2A13, SNX17, TMEM151A, TNFAIP2, TRIM39, TRIM73, TRIM74, VTI1B, ZNF546

Weak evidence from PAR-CLIP, PMID 23446348 (19):
- ABCG8 (ATP binding cassette subfamily G member 8)
- ARHGAP11A (Rho GTPase activating protein 11A)
- BCL2L13 (BCL2 like 13)
- CDC14B (cell division cycle 14B)
- FAM168A (family with sequence similarity 168 member A)
- FERMT2 (FERM domain containing kindlin 2)
- HACD2 (3-hydroxyacyl-CoA dehydratase 2)
- IRAK3 (interleukin 1 receptor associated kinase 3)
- IRAK4 (interleukin 1 receptor associated kinase 4)
- MAP3K7 (mitogen-activated protein kinase kinase kinase 7)
- PEX26 (peroxisomal biogenesis factor 26)
- PGPEP1 (pyroglutamyl-peptidase I)
- PRIM1 (DNA primase subunit 1)
- SLC25A45 (solute carrier family 25 member 45)
- STMP1 (short transmembrane mitochondrial protein 1)
- TMEM145 (transmembrane protein 145)
- VPS26C (VPS26 endosomal protein sorting factor C)
- YIPF4 (Yip1 domain family member 4)
- ZDHHC18 (zDHHC palmitoyltransferase 18)

Weak evidence from PAR-CLIP, PMID 23592263 (152):
PDE7B, MTMR10, DDX52, RARA, ZNF317, RNF157, PLLP, SMARCD1, IQSEC2, APAF1, HSD11B1L, PIM2, SGPP2, SLC35F6, CLCN5, CRTAP, ARPP19, B4GALT1, TIPIN, ABCF1, CCDC125, FNDC3B, ZBTB7A, ZNF844, LIX1L,
CARNMT1, RECK, EFNA1, KLLN, CHAC1, MSANTD2, SPPL2A, CCNF, ZNRF3, PFAS, MORN4, JADE2, NOA1, CYP8B1, LHPP, WNT7B, RPS19, LETMD1, TMED10, TBC1D25, SNX22, TRIB3, KLF2, NPY4R, ZNF669,
CYP4A11, NF2, ZNF527, CS, TMEM184C, B3GALNT2, ASB6, TOR1AIP2, KCTD5, CCDC117, ZSCAN29, DTX2, CES2, ATXN7L3, ARHGAP1, PRP4K, GDE1, ARIH2, SNAP23, HAVCR1, RNF20, NUFIP2, SLC35F1, TXNDC16, RESF1,
PANK2, PLXNA1, SLC35H1, EGF, PRICKLE4, TBX20, SLC35E3, VPS33A, FAM131B, ZNF786, SAMD4B, CALML3, ADD2, ZC3H6, RAB36, ZNF585B, DDA1, TCEA3, SDE2, SLFN12L, GLG1, VPS35, MLXIP, ANKRD42, TASOR,
KLHL18, GXYLT2, BCAS4, CNOT4, C10orf71, TMEM239, HHIPL1, SYT7, PCCB, TNRC6B, SSBP2, ZFP69B, LAX1, CYP4A22, BTD, AGO3, CFL2, RNF41, HASPIN, PTGES3L, TAF13, ZNF788P, NCR3LG1, ZNF609, MPLKIP,
PRSS45P, GTPBP10, HSD3B7, SLC71A2, ICMT, MXRA7, VPS37B, ALOX15, SCO1, HAVCR2, BPTF, PHYHIP, HRNR, ZNF557, MLH1, ZMYM1, ATP13A4, ZNF639, GABRR2, STARD3, IL17RB, CYP20A1, AGAP9, AEN, MTFMT,
C5orf24, UBE2B

Weak evidence from PAR-CLIP, PMID 24398324 (5):
- SNTN (sentan, cilia apical structure protein)
- CAMSAP2 (calmodulin regulated spectrin associated protein family member 2)
- VANGL1 (VANGL planar cell polarity protein 1)
- SERPINH1 (serpin family H member 1)
- XBP1P1 (X-box binding protein 1 pseudogene 1)

Weak evidence from PAR-CLIP, PMID 26701625 (66):
- NONO (non-POU domain containing octamer binding)
- COL1A1 (collagen type I alpha 1 chain)
- NACC1 (nucleus accumbens associated 1)
- USP22 (ubiquitin specific peptidase 22)
- MICOS10-NBL1 (MICOS10-NBL1 readthrough)
- TIFA (TRAF interacting protein with forkhead associated domain)
- CEP170B (centrosomal protein 170B)
- R3HDM4 (R3H domain containing 4)
- NRGN (neurogranin)
- PPP1R13L (protein phosphatase 1 regulatory subunit 13 like)
- PLEC (plectin)
- B4GALNT1 (beta-1,4-N-acetyl-galactosaminyltransferase 1)
- PTPN9 (protein tyrosine phosphatase non-receptor type 9)
- ARHGAP35 (Rho GTPase activating protein 35)
- MAP2K7 (mitogen-activated protein kinase kinase 7)
- FDFT1 (farnesyl-diphosphate farnesyltransferase 1)
- S100A16 (S100 calcium binding protein A16)
- SLC29A1 (solute carrier family 29 member 1 (Augustine blood group))
- CALM3 (calmodulin 3)
- FOXK1 (forkhead box K1)
- EIF1AD (eukaryotic translation initiation factor 1A domain containing)
- RANGAP1 (Ran GTPase activating protein 1)
- MIDN (midnolin)
- H2AC11 (H2A clustered histone 11)
- ATXN1L (ataxin 1 like)
- MKNK2 (MAPK interacting serine/threonine kinase 2)
- TSKU (tsukushi, small leucine rich proteoglycan)
- SELENON (selenoprotein N)
- KIAA0513 (KIAA0513)
- THY1 (Thy-1 cell surface antigen)
- TERF2 (telomeric repeat binding factor 2)
- TRMT5 (tRNA methyltransferase 5)
- HOXC11 (homeobox C11)
- NUDT8 (nudix hydrolase 8)
- SLC25A6 (solute carrier family 25 member 6)
- HGS (hepatocyte growth factor-regulated tyrosine kinase substrate)
- SMOX (spermine oxidase)
- PIGW (phosphatidylinositol glycan anchor biosynthesis class W)
- PTMS (parathymosin)
- ACVRL1 (activin A receptor like type 1)
- SBF1 (SET binding factor 1)
- GTF3C1 (general transcription factor IIIC subunit 1)
- POLR2F (RNA polymerase II, I and III subunit F)
- NFIC (nuclear factor I C)
- HOOK3 (hook microtubule tethering protein 3)
- MLLT1 (MLLT1 super elongation complex subunit)
- LIMK1 (LIM domain kinase 1)
- BCAP31 (B cell receptor associated protein 31)
- SNAPC3 (small nuclear RNA activating complex polypeptide 3)
- PTGES2 (prostaglandin E synthase 2)
- ESS2 (ess-2 spliceosome associated protein)
- SEMA4B (semaphorin 4B)
- NBL1 (NBL1, DAN family BMP antagonist)
- NDRG1 (N-myc downstream regulated 1)
- SRF (serum response factor)
- PRAG1 (PEAK1 related, kinase-activating pseudokinase 1)
- DLG5 (discs large MAGUK scaffold protein 5)
- HMGN2 (high mobility group nucleosomal binding domain 2)
- MYO18A (myosin XVIIIA)
- ZNF496 (zinc finger protein 496)
- CBX2 (chromobox 2)
- BCL2L2-PABPN1 (BCL2L2-PABPN1 readthrough)
- SSU72 (SSU72 homolog, RNA polymerase II CTD phosphatase)
- E2F1 (E2F transcription factor 1)
- CDCP1 (CUB domain containing protein 1)
- RETREG2 (reticulophagy regulator family member 2)

Weak evidence from PAR-CLIP, PMID 27292025 (104):
- POFUT2 (protein O-fucosyltransferase 2)
- SESN1 (sestrin 1)
- BLOC1S4 (biogenesis of lysosomal organelles complex 1 subunit 4)
- TRAPPC2B (trafficking protein particle complex subunit 2B)
- QSOX1 (quiescin sulfhydryl oxidase 1)
- CHMP1B (charged multivesicular body protein 1B)
- ETF1 (eukaryotic translation termination factor 1)
- LPXN (leupaxin)
- FIBCD1 (fibrinogen C domain containing 1)
- SERTAD1 (SERTA domain containing 1)
- BRIP1 (BRCA1 interacting DNA helicase 1)
- RPL24 (ribosomal protein L24)
- SETD9 (SET domain containing 9)
- IHO1 (interactor of HORMAD1 1)
- POLR1A (RNA polymerase I subunit A)
- PLXNA3 (plexin A3)
- DYNC1LI2 (dynein cytoplasmic 1 light intermediate chain 2)
- NUDT7 (nudix hydrolase 7)
- MMS22L (MMS22 like, DNA repair protein)
- KIF3A (kinesin family member 3A)
- NUCB1 (nucleobindin 1)
- STYX (serine/threonine/tyrosine interacting protein)
- MYOM2 (myomesin 2)
- ZNF440 (zinc finger protein 440)
- SLC41A2 (solute carrier family 41 member 2)
- HOMEZ (homeobox and leucine zipper encoding)
- FDXACB1 (ferredoxin-fold anticodon binding domain containing 1)
- ZNF124 (zinc finger protein 124)
- CRPPA (CDP-L-ribitol pyrophosphorylase A)
- GNE (glucosamine (UDP-N-acetyl)-2-epimerase/N-acetylmannosamine kinase)
- IRAK2 (interleukin 1 receptor associated kinase 2)
- TBC1D24 (TBC1 domain family member 24)
- BCKDK (branched chain keto acid dehydrogenase kinase)
- TSPAN14 (tetraspanin 14)
- TBCCD1 (TBCC domain containing 1)
- GNL3L (G protein nucleolar 3 like)
- CD209 (CD209 molecule)
- FLCN (folliculin)
- PTGR2 (prostaglandin reductase 2)
- MCM9 (minichromosome maintenance 9 homologous recombination repair factor)
- GTF3C6 (general transcription factor IIIC subunit 6)
- SMU1 (SMU1 DNA replication regulator and spliceosomal factor)
- TEDDM1 (transmembrane epididymal protein 1)
- WT1 (WT1 transcription factor)
- ULBP3 (UL16 binding protein 3)
- RAD51 (RAD51 recombinase)
- UTP11 (UTP11 small subunit processome component)
- SRSF7 (serine and arginine rich splicing factor 7)
- PHETA1 (PH domain containing endocytic trafficking adaptor 1)
- RNF125 (ring finger protein 125)
- TTL (tubulin tyrosine ligase)
- SGSM2 (small G protein signaling modulator 2)
- HAUS3 (HAUS augmin like complex subunit 3)
- STEAP2 (STEAP2 metalloreductase)
- CTDSP2 (CTD small phosphatase 2)
- ABCB7 (ATP binding cassette subfamily B member 7)
- ZNF805 (zinc finger protein 805)
- ZNF490 (zinc finger protein 490)
- KRTAP9-6 (keratin associated protein 9-6)
- GINM1 (glycosylated integral membrane protein 1)
- POU4F1 (POU class 4 homeobox 1)
- SFMBT2 (Scm like with four mbt domains 2)
- F2 (coagulation factor II, thrombin)
- RASSF9 (Ras association domain family member 9)
- ZNF747 (zinc finger protein 747)
- RFLNB (refilin B)
- MDK (midkine)
- ZNF101 (zinc finger protein 101)
- HSD17B13 (hydroxysteroid 17-beta dehydrogenase 13)
- SHMT1 (serine hydroxymethyltransferase 1)
- DSN1 (DSN1 component of MIS12 kinetochore complex)
- SH3RF2 (SH3 domain containing ring finger 2)
- ATM (ATM serine/threonine kinase)
- WFDC8 (WAP four-disulfide core domain 8)
- NPFFR1 (neuropeptide FF receptor 1)
- BTLA (B and T lymphocyte associated)
- C21orf58 (chromosome 21 open reading frame 58)
- PRXL2C (peroxiredoxin like 2C)
- TGS1 (trimethylguanosine synthase 1)
- SUSD1 (sushi domain containing 1)
- TIMELESS (timeless circadian regulator)
- NDUFB11 (NADH:ubiquinone oxidoreductase subunit B11)
- NBPF11 (NBPF member 11)
- ARMH3 (armadillo like helical domain containing 3)
- TRMT2B (tRNA methyltransferase 2B)
- PPIL4 (peptidylprolyl isomerase like 4)
- LETM1 (leucine zipper and EF-hand containing transmembrane protein 1)
- RBSN (rabenosyn, RAB effector)
- CARM1 (coactivator associated arginine methyltransferase 1)
- GNAI3 (G protein subunit alpha i3)
- ZSCAN22 (zinc finger and SCAN domain containing 22)
- VCAM1 (vascular cell adhesion molecule 1)
- MISO1 (mitochondrial inner membrane subdomain organizer 1)
- USP6NL (USP6 N-terminal like)
- PTK6 (protein tyrosine kinase 6)
- CORO7 (coronin 7)
- SURF4 (surfeit 4)
- QTRT2 (queuine tRNA-ribosyltransferase accessory subunit 2)
- USP1 (ubiquitin specific peptidase 1)
- RMDN1 (regulator of microtubule dynamics 1)
- SH3BP2 (SH3 domain binding protein 2)
- CGNL1 (cingulin like 1)
- TMEM170A (transmembrane protein 170A)
- ASPA (aspartoacylase)
